Reaction: NADH (MNXM10) + H(+) (MNXM1) + (S)-(-)-citronellal (MNXM6560) = NAD(+) (MNXM8) + (+)-isomenthol (MNXM9354)
Mass and charge balanced.
Compounds:
- NADH (MNXM10; chebi:57945), C21H27N7O14P2, charge -2, SMILES NC(=O)C1=CN([C@@H]2O[C@H](COP(=O)([O-])OP(=O)([O-])OC[C@H]3O[C@@H](N4C=NC5=C4N=CN=C5N)[C@H](O)[C@@H]3O)[C@@H](O)[C@H]2O)C=CC1
- H(+) (MNXM1; mnx:PROTON), H, charge 1, SMILES [H+]
- (S)-(-)-citronellal (MNXM6560; chebi:368), C10H18O, charge 0, SMILES CC(C)=CCC[C@H](C)CC=O
- NAD(+) (MNXM8; chebi:57540), C21H26N7O14P2, charge -1, SMILES NC(=O)C1=CC=C[N+]([C@@H]2O[C@H](COP(=O)([O-])OP(=O)([O-])OC[C@H]3O[C@@H](N4C=NC5=C4N=CN=C5N)[C@H](O)[C@@H]3O)[C@@H](O)[C@H]2O)=C1
- (+)-isomenthol (MNXM9354; metacycM:CPD-4944), C10H20O, charge 0, SMILES CC(C)[C@H]1CC[C@@H](C)C[C@@H]1O

The same reaction in each source database:
- ModelSEED: NAD + (+)-isomenthol = NADH + H+ + (S)-(-)-Citronellal

Names: alcohol dehydrogenase [NAD(P)+]; ALCOHOL-DEHYDROGENASE-NADP+-RXN.c.metaexp.CPD-4944_CPD-7986_NAD_NADH; alcohol dehydrogenase [NAD(P)]; alcohol:NAD(P)+ oxidoreductase; aldehyde reductase (NADPH/NADH); retinal reductase; alcohol dehydrogenase [NAD(P)(+)]
EC numbers: 1.1.1.71 (alcohol dehydrogenase [NAD(P)(+)])
Source identifiers: ModelSEED rxn36062
MetaNetX MNXR181396
